MRPL9 (Homo sapiens): relations recorded in Comparative Toxicogenomics Database
This database curates links between chemicals and genes. Its gene-to-gene pairs are inferred by rule, often only because both genes are linked to the same chemical, so the cited papers may not show a direct effect.

MRPL9 has its state changed by AQP7 [PMID 11972053, 32406909]; AQP9 [PMID 11972053, 19341753, 32406909]; AS3MT [PMID 28537708, 32406909]; CTSL [PMID 23968587, 32406909]; GSTO1 [PMID 16930657, 32406909]; PNP [PMID 12928150, 19248796, 32406909]; SLCO1B1 [PMID 16479312, 32406909].
MRPL9 is affected by Bisphenol B [PMID 34186270]; Selenium [PMID 19244175]; Vitamin E [PMID 19244175]; all-trans-retinoic acid [PMID 33167477]; aristolochic acid A [PMID 33212167]; arsenite(3-) [PMID 32406909]; atrazine [PMID 22378314]; bisphenol A [PMID 29275510]; carbamazepine [PMID 25979313]; cylindrospermopsin [PMID 24921660]; ivermectin [PMID 32959892]; lead(0) [PMID 28903495]; paracetamol [PMID 25704631, 31059760]; ribonucleotide; valproic acid [PMID 23179753, 25979313].
MRPL9 is in a complex with G3BP1.